Kinetic measurements of one enzymatic reaction
Bacteriophage RB69: DNA-directed DNA polymerase (EC 2.7.7.7). Source: Base selectivity is impaired by mutants that perturb hydrogen bonding networks in the RB69 DNA polymerase active site (PMID 15736944).
  forward direction; rate law Michaelis-Menten; pH 7.5, 25 °C; concentration(2,4-Difluorotoluene deoxynucleoside triphosphate) 0 to 0.001 M, concentration(DNA) 1e-06 M, concentration(unknown compound) 3e-07 M, Km(2,4-Difluorotoluene deoxynucleoside triphosphate) 0.000268 ± 2.7e-05 M, kcat/Km(2,4-Difluorotoluene deoxynucleoside triphosphate) 6700 M^-1 s^-1, kcat 1.8 ± 0.1 s^-1
  forward direction

Reaction: DNA + 2,4-Difluorotoluene deoxynucleoside triphosphate <-> Diphosphate + DNA (SABIO-RK)